MNXR195206: 1-deoxy-D-xylulose-5-phosphate synthase

Reaction: Methylacetylphosphonate (MNXM1137148) + DXP synthase (MNXM1137491) + D-glyceraldehyde 3-phosphate (MNXM1372045) = Enzyme-ligand complex (MNXM162296)
Not balanced or not checked.
Compounds:
- Methylacetylphosphonate (MNXM1137148; sabiorkM:25338)
- DXP synthase (MNXM1137491; sabiorkM:32230)
- D-glyceraldehyde 3-phosphate (MNXM1372045; chebi:59776), C3H5O6P, charge -2, SMILES O=C[C@H](O)COP(=O)([O-])[O-]
- Enzyme-ligand complex (MNXM162296; sabiorkM:29030)
EC numbers: 2.2.1.7 (1-deoxy-D-xylulose-5-phosphate synthase)

The same reaction in each source database:
- SABIO-RK 15825: D-Glyceraldehyde 3-phosphate + Methylacetylphosphonate + DXP synthase = Enzyme-ligand complex
